Presilphiperfolan-8beta-ol
KEGG compound C19756

Properties
* Formula: C15H26O
* Exact mass: 222.1984
* Mol weight: 222.37

Reactions
* trans,trans-Farnesyl diphosphate + H2O <=> Presilphiperfolan-8beta-ol + Diphosphate (R09630, EC 4.2.3.74)

Classification
* Phytochemical compounds > Terpenoids > Sesquiterpenoids (C15) > Others

Cross-references
* PubChem: 135626223
* KNApSAcK: C00021827
